Sln (sarcolipin)
Rattus norvegicus, PhosphoSitePlus regulatory sites

Protein type: Endoplasmic reticulum; Membrane protein, integral
UniProt: Q6SLE7

Modified sites with a known effect (1):
- T5 phosphorylation: ___MERStQELFINF | domain Sarcolipin | function: activity, induced | note: regulates myocyte calcium transient and contractility | PMID 19631655
